Fur regulon
Helicobacter pylori G27, CollecTF

Regulator gene: P0A9A9

Activated targets (2):
- HPG27_401: site TTCCAAAGTTTCTAATCTTTTC at NC_011333.1:430378-430399, DNAse footprinting, Primer Extension assay, Site directed mutagenesis, Western blot (quantitative) expression analysis, PMID 12421315
- HPG27_548: site TAATAATCATTTTTA at NC_011333.1:588073-588087, Fluorescence anisotropy, Primer Extension assay, qRT-PCR [RNA], PMID 23002221

Repressed targets (6):
- HPG27_830: site ATCTTAAAAACATCCAAC at NC_011333.1:895923-895940, Beta-gal reporter assay, Consensus search, DNAse footprinting, EMSA, Primer Extension assay, Site directed mutagenesis, PMID 11466300; site TAATAATAATTATCA at NC_011333.1:895824-895838, EMSA, Multiple sequence alignment (MSA), PSSM site search, Site directed mutagenesis, PMID 22507395; site TTTTAATAATAATTATCATACTAT at NC_011333.1:895821-895844, Beta-gal reporter assay, Consensus search, EMSA, Hydroxyl-radical footprinting, Multiple sequence alignment (MSA), PMID 24322295
- HPG27_1499: site GAAACTTTTTTTCACAAAA at NC_011333.1:1629480-1629498, DNAse footprinting, Primer Extension assay, Visual sequence inspection, PMID 11466300
- HPG27_643: site TAATAATGGTTATTA at NC_011333.1:703673-703687, EMSA, Multiple sequence alignment (MSA), PSSM site search, Site directed mutagenesis, PMID 22507395
- HPG27_763: site TAATAATTATTTTTA at NC_011333.1:832471-832485, EMSA, Multiple sequence alignment (MSA), PSSM site search, Site directed mutagenesis, PMID 22507395
- HPG27_1008: site AAGAAAAGATTTACCAAAAAGTATTAAAAAATGATTACAATAC at NC_011333.1:1111302-1111344, EMSA, RNAse protection, Visual sequence inspection, PMID 19399190
- HPG27_615: site GTTGTCCCATAATTATAGCATAAATGATAATGAAAAAGTA at NC_011333.1:668556-668595, 2D PAGE, DNAse footprinting, Multiple sequence alignment (MSA), Primer Extension assay, PMID 11886560; site ATTTTATCATAAAAATCTATTTAATGAGAATTAGGTAAA at NC_011333.1:668671-668709, 2D PAGE, DNAse footprinting, Multiple sequence alignment (MSA), Primer Extension assay, PMID 11886560
